Cognitive, sensed as hypoxic/low oxygen environment leads to Increase, pulmonate breathing
Key event relationship 2801, AOP-Wiki
Upstream event: Cognitive, sensed as hypoxic/low oxygen environment
Downstream event: Increase, pulmonate breathing

Part of:
- Energy deposition from internalized Ra-226 decay lower oxygen binding capacity of hemocyanin (AOP 473)